Reaction: N-acetyl-9-O-acetylneuraminate 9-O-acetylhydrolase
KEGG reaction R08601

## Equation
N-Acetyl-9-O-acetylneuraminate + H2O <=> N-Acetylneuraminate + Acetate

## Compounds
  H2O (C00001, H2O)
  Acetate (C00033, C2H4O2)
  N-Acetylneuraminate (C00270, C11H19NO9)
  N-Acetyl-9-O-acetylneuraminate (C04017, C13H21NO10)

## Substrate-product pairs
  N-Acetylneuraminate / N-Acetyl-9-O-acetylneuraminate (RC00041)

## Enzymes
  sialate O-acetylesterase (EC 3.1.1.53)

## Cross-references
  RHEA: 22603
